MNXR131288: cytosol alanyl aminopeptidase

Reaction: Met-4-methylcoumaryl-7-amide (MNXM168308) + H2O (WATER) = coumarin 120 (MNXM16857) + L-methionine (MNXM738804)
Not balanced or not checked.
Compounds:
- Met-4-methylcoumaryl-7-amide (MNXM168308; sabiorkM:27683)
- H2O (WATER; mnx:WATER), H2O, charge 0, SMILES [H]O[H]
- coumarin 120 (MNXM16857; chebi:51771), C10H9NO2, charge 0, SMILES CC1=CC(=O)OC2=CC(N)=CC=C12
- L-methionine (MNXM738804; chebi:57844), C5H11NO2S, charge 0, SMILES CSCC[C@H]([NH3+])C(=O)[O-]
EC numbers: 3.4.11; 3.4.11.14 (cytosol alanyl aminopeptidase)

The same reaction in each source database:
- SABIO-RK 12397: H2O + Met-4-methylcoumaryl-7-amide = L-Methionine + NH2Mec
